Organism: Homo sapiens

Ligands in cell-cell communication lists:
L-Glutamic acid: listed by MEBOCOST, MetaLinksDB; metabolite receptor; metabolite activation; score 992; PMID 30695556
CDH2 (Cadherin-2): listed by NicheNet v1; predicted
GLS+SLC17A6: listed by OmniPath ligrecextra; PMID 24155668, 14612154
GLS+SLC17A7: listed by OmniPath ligrecextra; PMID 24155668, 14612154
GLS+SLC17A8: listed by OmniPath ligrecextra; PMID 24155668, 14612154
GLS+SLC1A1: listed by OmniPath ligrecextra; PMID 24155668, 14612154
GLS+SLC1A2: listed by OmniPath ligrecextra; PMID 24155668, 14612154
GLS+SLC1A3: listed by OmniPath ligrecextra; PMID 24155668, 14612154
GLS+SLC1A6: listed by OmniPath ligrecextra; PMID 24155668, 14612154
GLS+SLC1A7: listed by OmniPath ligrecextra; PMID 24155668, 14612154
GLS2+SLC17A6: listed by OmniPath ligrecextra; PMID 24155668, 14612154
GLS2+SLC17A7: listed by OmniPath ligrecextra; PMID 24155668, 14612154
GLS2+SLC17A8: listed by OmniPath ligrecextra; PMID 24155668, 14612154
GLS2+SLC1A1: listed by OmniPath ligrecextra; PMID 24155668, 14612154
GLS2+SLC1A2: listed by OmniPath ligrecextra; PMID 24155668, 14612154
GLS2+SLC1A3: listed by OmniPath ligrecextra; PMID 24155668, 14612154
GLS2+SLC1A6: listed by OmniPath ligrecextra; PMID 24155668, 14612154
GLS2+SLC1A7: listed by OmniPath ligrecextra; PMID 24155668, 14612154
Glu (made or released through GLS+SLC17A6+SLC17A7+SLC17A8): listed by NeuronChatDB; Neurotransmitter
Glutamate (made or released through SLC17A6+GLS): listed by CellPhoneDB v5; Signaling by Glutamate; ligand-receptor
Glutamate (made or released through SLC17A6+GLS2): listed by CellPhoneDB v5; Signaling by Glutamate; ligand-receptor
Glutamate (made or released through SLC17A7+GLS): listed by CellPhoneDB v5; Signaling by Glutamate; ligand-receptor
Glutamate (made or released through SLC17A7+GLS2): listed by CellPhoneDB v5; Signaling by Glutamate; ligand-receptor
Glutamate (made or released through SLC17A8+GLS): listed by CellPhoneDB v5; Signaling by Glutamate; ligand-receptor
Glutamate (made or released through SLC17A8+GLS2): listed by CellPhoneDB v5; Signaling by Glutamate; ligand-receptor
Glutamate (made or released through SLC1A1+GLS): listed by CellPhoneDB v5; Signaling by Glutamate; ligand-receptor
Glutamate (made or released through SLC1A1+GLS2): listed by CellPhoneDB v5; Signaling by Glutamate; ligand-receptor
Glutamate (made or released through SLC1A2+GLS): listed by CellPhoneDB v5; Signaling by Glutamate; ligand-receptor
Glutamate (made or released through SLC1A2+GLS2): listed by CellPhoneDB v5; Signaling by Glutamate; ligand-receptor
Glutamate (made or released through SLC1A3+GLS): listed by CellPhoneDB v5; Signaling by Glutamate; ligand-receptor
Glutamate (made or released through SLC1A3+GLS2): listed by CellPhoneDB v5; Signaling by Glutamate; ligand-receptor
Glutamate (made or released through SLC1A6+GLS): listed by CellPhoneDB v5; Signaling by Glutamate; ligand-receptor
Glutamate (made or released through SLC1A6+GLS2): listed by CellPhoneDB v5; Signaling by Glutamate; ligand-receptor
Glutamate (made or released through SLC1A7+GLS): listed by CellPhoneDB v5; Signaling by Glutamate; ligand-receptor
Glutamate (made or released through SLC1A7+GLS2): listed by CellPhoneDB v5; Signaling by Glutamate; ligand-receptor
L-Aspartic acid: listed by MetaLinksDB; metabolite activation; score 914
SLC17A6+GLS: listed by CellChatDB v2; Glutamate signalling; non-protein signaling; PMID 24155668, 14612154
SLC17A6+GLS2: listed by CellChatDB v2; Glutamate signalling; non-protein signaling; PMID 24155668, 14612154
SLC17A7+GLS: listed by CellChatDB v2; Glutamate signalling; non-protein signaling; PMID 24155668, 14612154
SLC17A7+GLS2: listed by CellChatDB v2; Glutamate signalling; non-protein signaling; PMID 24155668, 14612154
SLC17A8+GLS: listed by CellChatDB v2; Glutamate signalling; non-protein signaling; PMID 24155668, 14612154
SLC17A8+GLS2: listed by CellChatDB v2; Glutamate signalling; non-protein signaling; PMID 24155668, 14612154
SLC1A1+GLS: listed by CellChatDB v2; Glutamate signalling; non-protein signaling; PMID 24155668, 14612154
SLC1A1+GLS2: listed by CellChatDB v2; Glutamate signalling; non-protein signaling; PMID 24155668, 14612154
SLC1A2+GLS: listed by CellChatDB v2; Glutamate signalling; non-protein signaling; PMID 24155668, 14612154
SLC1A2+GLS2: listed by CellChatDB v2; Glutamate signalling; non-protein signaling; PMID 24155668, 14612154
SLC1A3+GLS: listed by CellChatDB v2; Glutamate signalling; non-protein signaling; PMID 24155668, 14612154
SLC1A3+GLS2: listed by CellChatDB v2; Glutamate signalling; non-protein signaling; PMID 24155668, 14612154
SLC1A6+GLS: listed by CellChatDB v2; Glutamate signalling; non-protein signaling; PMID 24155668, 14612154
SLC1A6+GLS2: listed by CellChatDB v2; Glutamate signalling; non-protein signaling; PMID 24155668, 14612154
SLC1A7+GLS: listed by CellChatDB v2; Glutamate signalling; non-protein signaling; PMID 24155668, 14612154
SLC1A7+GLS2: listed by CellChatDB v2; Glutamate signalling; non-protein signaling; PMID 24155668, 14612154

Receptor: GRIK2
Protein name: Glutamate receptor ionotropic, kainate 2